Genetics in Light of Transcriptional Adaptation
Genetics in Light of Transcriptional Adaptation. Zacharias Kontarakis, et al. Trends Genet. ;36(12):926-935. PMC7612536, F1

Data from key studies {(i), Rossi et al. []; (ii), El-Brolosy et al. []; (iii), Ma et al. []; (iv), Serobyan et al. []} have helped build a basic framework for transcriptional adaptation: a frameshift mutation in gene X can activate the transcription of similar genes in trans [,,,]. This activation is not dependent on loss of protein activity as transcriptional [,,,] or translational [] inhibition of gene X, or dominant negative alleles [], do not trigger this response. The mRNA quality control (QC) mechanism of the cell determines whether an mRNA is used for protein production or is recycled [,,]. If not used for translation, mRNAs can also enter the transcriptional adaptation pathway, either repurposed as long noncoding RNAs [] or by contributing small degradation intermediates [,]. Different processes have been implicated in transcriptional adaptation, either upstream or downstream of the QC step [,,]. Better understanding of the crosstalk between these processes will help explain different transcriptional adaptation responses and allow modulation of this pathway. Abbreviation: PTC, premature termination codon.
